Candidate Homo sapiens genes, from OCR of the figure and alias matching: JAK1, TYK2, FAS, STAT1, STAT2, TLR3, MYD88, TBK1, IRF9, CGAS, IRF3, IRF7, LRRFIP1, MAVS, TLR9, TLR7, NOD1, NOD2, TLR4, TLR8

Caption: Mechanisms involved in type I IFN production and its receptor signaling. Several different stimuli including pathogen derived LPS, glycoproteins, RNA and DNA can induce type I IFNs (IFNα and IFNβ) via upstream pattern recognition receptors. TLRs sense the endosomally located PAMPs (pathogen associated molecular patterns) and DAMPs (damage associated molecular patterns) and recruit TRIF (TRL3 and TLR4) or Myd88 (TLR4, 7, 8, and 9), which further transfer the signals downstream to IRF3 and IRF7. RLRs, NLRs, DAI, STING, and related receptors sense nucleic acids in the cytoplasm. The RNA sensors, RIG-I, MDA-5, and LGP2, and DNA sensor STING use the adapter protein MAVS (mitochondrial antiviral signaling protein) to transfer signals to IRFs for type I IFN transcription. RIG-I and MDA-5 also sense ligands generated by RNA polymerase III from cytoplasmic DNA PAMPs. All these pathways utilize the common downstream kinases, TBK1/IKKε for activating Interferon transcription factors. Type I IFNs bind to IFNAR receptor and activate a robust transcriptional pathway through a JAK-STAT signaling pathway. The transcriptional complexes activated by type I IFN signaling bind to specific ISRE/GAS sequences and lead to the expression of several genes important for cell death, cell proliferation and immune responses.
Paper: Role of type I interferons in inflammasome activation, cell death, and disease during microbial infection. R. K. Subbarao Malireddi, et al. Front Cell Infect Microbiol. 2013;3:77. PMC3824101, F1
Pathway figure: Mechanisms involved in type I IFN production and its receptor signaling
